Tipin (MGI:MGI:1921571)
Organism: Mus musculus
Type: Gene Ontology causal activity model

Annotated activities:
- Tipin acts causally upstream of or within response to UV [mutant phenotype: PMID 17141802]
- Tipin acts causally upstream of or within DNA damage checkpoint signaling [mutant phenotype: PMID 17141802]
- Tipin has protein binding; input Prdx2 [physical interaction: PMID 17141802]
- Tipin has protein binding; input Rpa2 [physical interaction: PMID 17141802]
- Tipin has protein binding; input Timeless [physical interaction: PMID 12875843]
Other statements:
- Tipin (located in cytoplasm) [direct assay: PMID 12875843]
- Tipin (located in nucleus) [direct assay: PMID 12875843]